Organism: Homo sapiens
Source: kinase.com, subfamily

Members (4):
RPS6KA1, RPS6KA2, RPS6KA3, RPS6KA6

Category: RSKb